Pathology of checkpoint-inhibitor-induced gastrointestinal toxicities
Immune checkpoint inhibitor-associated gastrointestinal and hepatic adverse events and their management. Uday N. Shivaji, et al. Therap Adv Gastroenterol. 2019;12:1756284819884196. PMC6831976, F1

Pathology of checkpoint-inhibitor-induced gastrointestinal toxicities. In healthy tissues (A) low levels of self- or non-self-antigen-TCR and CD28 co-stimulation signals that lead to increased glycolysis, T cell proliferation and survival are balanced by inhibitory signals through co-inhibitory receptors CTLA-4 and PD-1 that are constitutively expressed on patrolling Treg and induced on stimulated effector T cells. The inhibitory pathways that extend from these receptors include (a) competitive binding of CTLA-4 and CD28 for their shared ligands CD80 and CD86 – this is enhanced by CD86/80 transendocytosis in which CTLA-4 recruits its ligands into vesicles that deliver them to the lysosome for degradation; (b) dephosphorylation of activatory phosphate groups on signalling proteins assembled downstream of CD28 and antigen-TCR; (c) production of kinurenins that inhibit T cell proliferation from tryptophan by indoleamine dioxygenase (IDO), which is activated downstream of CD86/80 engagement of CTLA-4; and (d) induction of FoxP3 downstream of PD-1.In tumour (B), CTLA-4, PD-1 and their ligands are elevated. Inhibitory signals (a–d) are therefore increased relative to stimulatory signals through tumour neoantigen-TCR and CD28. This reduces the activation and expansion of effector T cells, enabling the tumour to grow.Anti-CTLA-4 and anti-PD-1/PD-L1 therapies (C) block inhibitory pathways (a–d) and Treg with constitutively high expression of CTLA-4 and PD-1 are destroyed by tissue macrophages through antibody dependent cellular cytotoxicity (ADCC) and antibody-mediated phagocytosis. Altogether this results in T cell activation, proliferation and survival and differentiation into inflammatory effector classes that mediate destruction of the tumour but promote IrAEs in peripheral tissues, especially the colon, where self-antigens or microbial antigens might overlap with tumour neoantigens.Key: Green lines represent co-stimulation pathways and red lines co-inhibitory pathways. Arrowheads indicate induction and wedges inhibition of the response. Line thickness indicates the strength of the pathway.
